An enzyme

[Reaction]
- a D-glucoside + a ferric c-type cytochrome = a 3-dehydro-D-glucoside + a ferrous c-type cytochrome

[Reactions in KEGG]
- D-Glucoside + Ferricytochrome c <=> 3-Dehydro-D-glucoside + Ferrocytochrome c (R13010)

[Substrates]
- D-glucoside; ferric c-type cytochrome

[Products]
- 3-dehydro-D-glucoside; ferrous c-type cytochrome

Name of this enzyme: glucoside 3-dehydrogenase (cytochrome c)
EC 1.1.2.11
Class: Oxidoreductases > Acting on the CH-OH group of donors > With a cytochrome as acceptor
Systematic name: a D-glucoside:ferric c-type cytochrome 3-oxidoreductase
Also called: D-glucoside 3-dehydrogenase (ambiguous); D-aldohexopyranoside dehydrogenase (ambiguous); D-aldohexoside:cytochrome c oxidoreductase; hexopyranoside-cytochrome c oxidoreductase

[Comment]
- This bacterial enzyme acts on D-glucose, D-galactose, D-glucosides and D-galactosides, but the best substrates are disaccharides with a glucose moiety at the non-reducing end. It consists of two subunits, a catalytic subunit that contains an FAD cofactor and an iron-sulfur cluster, and a "hitch-hiker" subunit containing a signal peptide for translocation into the periplasm. A dedicated c-type cytochrome protein serves as an electron acceptor, transferring the electrons from the catalytic subunit to the cell's electron transfer chain. cf. EC 1.1.99.13, glucoside 3-dehydrogenase (acceptor).

[Orthologs]
- glucoside 3-dehydrogenase (cytochrome c) catalytic subunit (gtd1, K26059)

[History]
- EC 1.1.2.11 created 2022

[References]
- Hayano K and Fukui S. Purification and properties of 3-ketosucrose-forming enzyme from the cells of Agrobacterium tumefaciens. J Biol Chem 242:3655-72 (1967) PMID:6038493
- Nakamura LK and Tyler DD. Induction of D-aldohexoside:cytochrome c oxidoreductase in Agrobacterium tumefaciens. J Bacteriol 129:830-5 (1977) PMID:838689
- Takeuchi M et al. Purification and properties of glucoside 3-dehydrogenase from Flavobacterium saccharophilum. J Biochem 100:1049-55 (1986) PMID:3818559
- Takeuchi M et al. Physiological role of glucoside 3-dehydrogenase and cytochrome c551 in the sugar oxidizing system of Flavobacterium saccharophilum. J Biochem 103:938-43 (1988) PMID:2844746
- Tsugawa W et al. Purification of a marine bacterial glucose dehydrogenase from Cytophaga marinoflava and its application for measurement of 1,5-anhydro-D-glucitol. Appl Biochem Biotechnol 56:301-10 (1996) PMID:8984902
- Kojima K et al. Cloning and expression of glucose 3-dehydrogenase from Halomonas sp. alpha-15 in Escherichia coli. Biochem Biophys Res Commun 282:21-7 (2001) PMID:11263965
- Zhang JF et al. Purification and characterization of the glucoside 3-dehydrogenase produced by a newly isolated Stenotrophomonas maltrophilia CCTCC M 204024. Appl Microbiol Biotechnol 71:638-45 (2006) PMID:16292530
- Zhang JF et al. Gene cloning and expression of a glucoside 3-dehydrogenase from Sphingobacterium faecium ZJF-D6, and used it to produce N-p-nitrophenyl-3-ketovalidamine. World J Microbiol Biotechnol 33:21 (2017) PMID:28044272
- Miyazaki R et al. Elucidation of the intra- and inter-molecular electron transfer pathways of glucoside 3-dehydrogenase. Bioelectrochemistry 122:115-122 (2018) PMID:29625423
